FcERI signaling events in WT, NTAL−/−, and LAT−/− cells
Transmembrane Adaptor Proteins in the High-Affinity IgE Receptor Signaling. Petr Draber, et al. Front Immunol. 2011;2:95. PMC3342071, F2

FcεRI signaling events in WT, NTAL−/−, and LAT−/− cells. In WT cells expressing both NTAL and LAT, aggregation of the receptors by multivalent antigen leads to rapid Lyn kinase-mediated phosphorylation of tyrosine residues in ITAM motifs of FcεRI β and γ subunits, followed by anchor of Syk to FcεRI through interaction of Syk SH2 domains with phosphorylated ITAMs. Syk then phosphorylates NTAL and LAT to create binding sites for various SH2-containing proteins. Phosphorylated LAT allows direct binding of SH2 domains of PLCγ1, Grb2, Gads, and SHIP1. Grb2 and Gads serve as binding sites and stabilizers for other molecules including SLP-76, VAV, and SOS. Activity of PLCγ1 leads to enhanced production of IP3 and DAG, followed by increased Ca2+ influx, degranulation, and production of transcription factors. Phosphorylated NTAL also binds Grb2 and some other signaling proteins, except for PLCγ1. However, even in the absence of binding to PLCγ1, NTAL can modulate Ca2+signaling, degranulation, and cell survival through indirect cross-talk with PI3 activation pathway. In activated NTAL−/− cells, an important Syk substrate (NTAL) is missing and LAT is therefore more phosphorylated. This leads to enhanced binding and activity of PLCγ1 and all subsequent PLCγ-dependent events. However, NTAL-dependent activity of Akt is impaired and this could lead to decreased cell survival. In activated LAT−/− cells, decreased Ca2+ influx, degranulation, and production of transcription factors are due to the absence of PLCγ1 anchored to LAT. The remaining weak Ca2+response, degranulation and production of transcription factors is based on NTAL-mediated activation events.

Candidate Homo sapiens genes, from OCR of the figure and alias matching: LAT, GAB2, LYN, GRB2
